Protein: Grm7 (glutamate receptor, metabotropic 7)
Species: Mus musculus
Database: PhosphoSitePlus regulatory sites
Protein type: GPCR, family 3; Membrane protein, integral; Membrane protein, multi-pass; Receptor, GPCR
UniProt: Q68ED2

Modified sites with a known effect (1):
- S862 phosphorylation: NVQKRKRsFKAVVTA | function: molecular association, regulation; receptor internalization, altered | protein binding: PICK1 (induced); Calmodulin (disrupted) | PMID 18549785
